# Myosin class V complex, MYO4 variant
Organism: Saccharomyces cerevisiae S288C
Complex Portal accession: CPX-1501
Also called: Unconventional myosin V complex; Myosin class 5 complex; Myo5 complex
Assembly: Heterotetradecamer

Building block of the class V myosin processive molecular motor involved in a range of organelle-transporting functions, including the transport of vacuoles and mRNA. The myosin heavy chain motor domain mediates the ATP-dependent interaction with the F-actin cytoskeleton. The myosin neck region with the bound light chains acts as a rigid lever arm that amplifies movements within the myosin motor domain into a large mechanical stroke that directionally propels the myosin along the actin filament. Myosin V has a high duty cycle, i.e. remains attached to actin for a large fraction of the mechanochemical cycle due to the slow rate of ADP release, the rate-limiting step in the ATPase cycle. This kinetic adaptation allows myosin V to take multiple steps without dissociating from the actin filament. Myosin V can take large steps of approximately 36nm, a distance equal to the helical repeat of the actin filament allowing Myosin V to walk in a straight line on the actin filament, in a hand-over-hand fashion.

Properties: MYO4 contains an N‐terminal ‘head’ or motor domain, containing the actin‐binding and ATP catalytic sites, followed by an extended ‘neck’ domain formed by six in‐tandem IQ motifs. Following the neck is the ‘tail’ domain, which contains a region predicted to form a coiled‐coil and a C‐terminal globular domain. The IQ motifs constitute the binding sites for Ca2+‐free (or apo) Calmodulin (CaM) and CaM‐like light chains. IQ motifs are approximately 25 amino acids long with the consensus sequence IQxxxRGxxxR. Apo‐CaM is the primary light chain of myosin V, occupying approximately four out of the six IQ sites, however binding of the light chain MLC1 is essential.

Gene Ontology: ATP binding (GO:0005524); ATPase activity (GO:0016887); actin binding (GO:0003779); vesicle transport along actin filament (GO:0030050); microfilament motor activity (GO:0000146); myosin V complex (GO:0031475)

Components:
CMD1 (Calmodulin, UniProt P06787), 8 copies
MYO4 (Myosin-4, UniProt P32492), 2 copies
MLC1 (Myosin light chain 1, UniProt P53141), 4 copies

Evidence: biological system reconstruction evidence based on inference from background scientific knowledge used in manual assertion (ECO:0005547)
References: PMID 24467403